A biochemical reaction

Equation:
ATP + 4-Coumarate + CoA <=> AMP + Diphosphate + p-Coumaroyl-CoA

Compounds:
* ATP (C00002, C10H16N5O13P3)
* CoA (C00010, C21H36N7O16P3S)
* Diphosphate (C00013, H4P2O7)
* AMP (C00020, C10H14N5O7P)
* p-Coumaroyl-CoA (C00223, C30H42N7O18P3S)
* 4-Coumarate (C00811, C9H8O3)

Substrate-product pairs:
* CoA / p-Coumaroyl-CoA (RC00004)
* p-Coumaroyl-CoA / 4-Coumarate (RC00131)

Pathways:
* Ubiquinone and other terpenoid-quinone biosynthesis (map00130)
* Phenylpropanoid biosynthesis (map00940)
* Metabolic pathways (map01100)
* Biosynthesis of secondary metabolites (map01110)

Modules:
* Monolignol biosynthesis, phenylalanine/tyrosine => monolignol (M00039)
* Flavanone biosynthesis, phenylalanine => naringenin (M00137)

This reaction is 4-coumarate:CoA ligase (AMP-forming).
KEGG reaction R01616

Enzymes:
* 4-coumarate---CoA ligase (EC 6.2.1.12)

Orthologs:
* 4-coumarate--CoA ligase (K01904): Arabidopsis 4CL1, ACOS5, 4CL3, 4CL5, 4CL2, AT4G05160, AT4G19010, AT5G63380

Cross-references:
* RHEA: 19644

References:
* Loscher R and Heide L. Biosynthesis of p-Hydroxybenzoate from p-Coumarate and p-Coumaroyl-Coenzyme A in Cell-Free Extracts of Lithospermum erythrorhizon Cell Cultures. Plant Physiol 106:271-279 (1994) PMID:12232327
* Meganathan R. Ubiquinone biosynthesis in microorganisms. FEMS Microbiol Lett 203:131-9 (2001) PMID:11583838
